1,2-dihexadecanoyl-sn-glycero-3-phospho-(1D-myo-inositol-3,4,5-trisphosphate) (cpd41204) in ModelSEED biochemistry

formula C41H75O22P4, charge -7; SMILES CCCCCCCCCCCCCCCC(=O)OC[C@H](COP(=O)([O-])O[C@H]1[C@H](O)[C@@H](OP(=O)([O-])[O-])[C@H](OP(=O)([O-])[O-])[C@@H](OP(=O)([O-])[O-])[C@H]1O)OC(=O)CCCCCCCCCCCCCCC; InChIKey ZSZXYWFCIKKZBT-IVYVYLGESA-G

Synonyms: (2R)-2,3-bis(hexadecanoyloxy)propyl (1S,2S,3R,5S,6S)-2,6-dihydroxy-3,4,5-tris(phosphonatooxy)cyclohexyl phosphate; 1,2-dipalmitoyl-sn-glycero-3-phospho-(1D-myo-inositol 3,4,5-trisphosphate)(7-); PIP3[3',4',5'](16:0/16:0)(7-); PtdIns(3,4,5)P3diC16 (7-)

ChEBI 83420

Consumed in:
- H2O + 1,2-dihexadecanoyl-sn-glycero-3-phospho-(1D-myo-inositol-3,4,5-trisphosphate) <=> Phosphate + 1,2-dihexadecanoyl-sn-glycero-3-phospho-(1D-myo-inositol-3,4-bisphosphate) (rxn51749)
- H2O + 1,2-dihexadecanoyl-sn-glycero-3-phospho-(1D-myo-inositol-3,4,5-trisphosphate) <=> Phosphate + 1,2-dihexadecanoyl-sn-glycero-3-phospho-(1D-myo-inositol-4,5-bisphosphate) (rxn51750)